IDI1 (Homo sapiens): relations recorded in Comparative Toxicogenomics Database
Pathway Commons computed the links between genes from records about chemicals. Many just mean that two genes share a chemical or a treatment in the cited papers.

IDI1 has its expression controlled by NAT10 [PMID 35877022].
IDI1 has its state changed by ABCB1 [PMID 25728017, 28903495]; ALAD [PMID 16341691, 19515364, 20510440, 28903495, 30025905, 30081045]; ALDH2 [PMID 28212632, 28903495]; BACH1 [PMID 28903495, 36096218]; GCLM [PMID 25728017, 28903495]; GSTT1 [PMID 25728017, 28903495]; HECTD4 [PMID 28212632, 28903495]; MT2A [PMID 22005883, 28903495]; MYL2 [PMID 28212632, 28903495]; OGA; SLC11A2 [PMID 25483413, 28903495]; SLC4A7 [PMID 17687451, 28903495]; STIM1 [PMID 24953315, 28903495]; TRPC1 [PMID 24953315, 28903495]; VDR [PMID 19515364, 20692022, 23433214, 28903495].
IDI1 is affected by (-)-epigallocatechin 3-gallate [PMID 32512070]; 1,1,1-Trichloro-2-(o-chlorophenyl)-2-(p-chlorophenyl)ethane [PMID 18204070]; 1-chloro-2,4-dinitrobenzene [PMID 17374397]; 1-naphthyl isothiocyanate [PMID 27344345]; 17alpha-ethynylestradiol [PMID 27344345]; 17beta-hydroxy-17-methylestra-4,9,11-trien-3-one [PMID 17152098]; 17beta-hydroxy-5alpha-androstan-3-one [PMID 29458080, 29581250]; 2,3,7,8-tetrachlorodibenzodioxine [PMID 31225620]; 22-Hydroxycholesterol [PMID 19426978]; 4-(ethoxymethylene)-2-phenyloxazol-5-one [PMID 17374397]; 5-aza-2'-deoxycytidine [PMID 23300844]; 8-Br-cAMP [PMID 22079614]; Bisphenol B [PMID 34186270]; HC toxin [PMID 33770205]; Lactic Acid [PMID 30851411]; N(alpha)-methyl-L-tryptophan [PMID 31054353]; Nicotine [PMID 16949557]; O-methyleugenol [PMID 32234424]; Silver [PMID 26014281]; Zinc deficiency [PMID 18593933]; aflatoxin B1 [PMID 19770486, 20106945, 27153756]; all-trans-retinoic acid [PMID 33167477]; alpha phellandrene [PMID 25075043]; antimycin A [PMID 33770205]; arachidonic acid [PMID 16704987].
IDI1 is affected by aristolochic acid A [PMID 33212167]; avobenzone [PMID 31016361]; azaspiracid [PMID 28939011]; azathioprine [PMID 22623647]; azoxystrobin [PMID 33512557]; benzatropine [PMID 34122009]; benzo[a]pyrene [PMID 19770486, 21632981, 32234424]; benzo[a]pyrene diol epoxide I [PMID 26238291]; beta-naphthoflavone [PMID 22234961, 31225620]; bisphenol A [PMID 30903817, 31601247, 32145629, 34186270]; bisphenol F [PMID 34186270]; bleomycin A5 [PMID 21040473]; carbamazepine [PMID 25979313]; cisplatin [PMID 23300844, 27392435, 27594783]; clozapine [PMID 34122009]; cobalt dichloride [PMID 19376846]; copper(II) chloride [PMID 34921933]; coumestrol [PMID 19167446]; cyclophosphamide [PMID 24356939]; cyclosporin A [PMID 19770486, 20106945, 21632981, 25562108, 27344345]; dexamethasone [PMID 25047013]; dicrotophos [PMID 28302478]; diuron [PMID 21551480, 35967413]; entinostat [PMID 27188386]; enzyme inhibitor [PMID 23301498].
IDI1 is affected by ethyl methanesulfonate [PMID 23649840]; eugenol [PMID 17374397]; fingolimod hydrochloride [PMID 24356939]; fluoxetine [PMID 37386098]; formaldehyde [PMID 23649840]; fulvestrant [PMID 31601247]; genistein [PMID 15378649]; isoflavones [PMID 17374662]; isotretinoin [PMID 20436886]; ivermectin [PMID 32959892]; lead(0) [PMID 28903495]; leflunomide [PMID 19751817, 28988120]; lucanthone [PMID 21148553]; methyl methanesulfonate [PMID 23649840]; methylarsonous acid [PMID 24625837]; methylisothiazolinone [PMID 31629900]; obeticholic acid [PMID 27939613]; paracetamol [PMID 22230336, 29067470, 29246445, 32479839, 33387578]; perfluorononanoic acid [PMID 32588087]; perfluorooctane-1-sulfonic acid [PMID 19162173, 27153767, 32588087, 36864359]; perfluorooctanoic acid [PMID 19429403, 25868421]; phenylpropanolamine [PMID 27756839]; picoxystrobin [PMID 33512557]; pinosylvin [PMID 23333577]; piroxicam [PMID 21858171].
IDI1 is affected by potassium dichromate [PMID 23718831]; progesterone [PMID 18070364, 23012394]; propanil [PMID 24356939]; quercetin [PMID 19729006, 21356098, 21632981]; resorcinol [PMID 22623647]; rotenone [PMID 33512557]; sodium arsenite [PMID 34032870]; sodium dodecyl sulfate [PMID 21469165]; sunitinib [PMID 31533062]; tacedinaline [PMID 33770205]; triacsin C [PMID 16704987]; trichostatin A [PMID 28542535]; tunicamycin [PMID 29453283, 33770205]; urethane [PMID 28818685]; valproic acid [PMID 17963808, 22045034, 23179753, 25979313, 27188386, 29154799]; zoledronic acid [PMID 18325729, 24714768].